Organism: Synechococcus sp. (strain CC9605)

Member: Bifunctional protein GlmU, gene glmU (Syncc9605_1129), UniProt Q3AKJ8, EC 2.7.7.23, 2.3.1.157
  alpha-D-glucosamine 1-phosphate + acetyl-CoA = N-acetyl-alpha-D-glucosamine 1-phosphate + CoA + H(+) [RHEA:13725]
  N-acetyl-alpha-D-glucosamine 1-phosphate + UTP + H(+) = UDP-N-acetyl-alpha-D-glucosamine + diphosphate [RHEA:13509]
  Cofactors: Mg(2+)
  Location: Cytoplasm
  Evidence for the pathway: by sequence model
Member: UDP-3-O-acylglucosamine N-acyltransferase, gene lpxD (Syncc9605_1866), UniProt Q3AIH3, EC 2.3.1.191
  a UDP-3-O-[(3R)-3-hydroxyacyl]-alpha-D-glucosamine + a (3R)-hydroxyacyl-[ACP] = a UDP-2-N,3-O-bis[(3R)-3-hydroxyacyl]-alpha-D-glucosamine + holo-[ACP] + H(+) [RHEA:53836]
  Evidence for the pathway: by sequence model

Pathway: LPS lipid A biosynthesis (bacterial outer membrane biogenesis) in Synechococcus sp. (strain CC9605).
